Fate of mischarged tRNAs in protein synthesis: Misactivated amino acids can be edited prior to their transfer to the tRNA either in a tRNA independent or dependent fashion (pathways 1 and 2 respectively)
tRNAs: cellular barcodes for amino acids. Rajat Banerjee, et al. FEBS Lett. ;584(2):387-395. PMC2795112, F1

Fate of mischarged tRNAs in protein synthesis: Misactivated amino acids can be edited prior to their transfer to the tRNA either in a tRNA independent or dependent fashion (pathways 1 and 2 respectively). Following transfer mischarged aa-tRNA can be edited in cis (pathway 3) or trans (pathway 4) by the aaRS editing site. Free-standing editing factors such as YbaK and AlaXps can also hydrolyze mischarged aa-tRNAs (pathway 4). Mischarged Glu-tRNAGln or Asp-tRNAAsn are converted to Gln-tRNAGln or Asn-tRNAAsnvia the transamidase reaction (tRNA-dependent amino acid biosynthesis, pathway 5).
